Drug: Ibezapolstat (USAN)
KEGG drug D11791

Properties:
- Formula: C18H20Cl2N6O2
- Exact mass: 422.1025
- Mol weight: 423.2964

Efficacy:
- Antibacterial, RNA polymerase inhibitor

Targets:
- DNA-directed RNA polymerase III

Pathways of the targets:
- RNA polymerase (ko03020)
- Cytosolic DNA-sensing pathway (ko04623)

Comment:
- Treatment of Clostridiodes difficile infection

Cross-references:
- CAS: 1275582-97-2
- PubChem: 405226657
